Various signalling pathways and resistance mechanisms in wheat in response to Puccinia infection
Unveiling the wheat-rust battleground: A transcriptomic journey. K.K. Chetan, et al. Heliyon. 2024 Dec 15;10(23). PMC11648920, F5

Schematic representation of various signalling pathways and resistance mechanisms in wheat in response to Puccinia infection. During infection process, the pathogen is sensed by the pattern recognition receptors (PRR) or recognised by R proteins. It activates early signalling pathways involving mitogen associated protein kinases (MAPK) and Calcium dependent protein kinases (CDPK). MAPK enhances defense related transcription factors (TF) while the CDPKs enhances reactive oxygen (ROS) species production which in turn enhances reactive nitrogen (RNS) species production. The signal transduction results in enhancement of secondary signal molecules like salicylic acid (SA), ethylene (ET) and down regulation or no change in the genes involved in jasmonic acid (JA) and abscisic acid (ABA) production. Also, reduced photosynthesis and developmental process in response to Puccinia infection

Candidate Homo sapiens genes, from OCR of the figure and alias matching: CBL, TF, NPR1, ERF
